methanogenesis from methanethiol

Source: MetaCyc pathway diagram

Processes:
1. a [Co(I) methanethiol-specific corrinoid protein] + H+ + methyl-CoM <=> coenzyme M + a [methyl-Co(III) methanethiol-specific corrinoid protein]
   catalysed by: MtsA (needs or is activated by Zn2+); MtpA
2. methanethiol + a [Co(I) methanethiol-specific corrinoid protein] => a [methyl-Co(III) methanethiol-specific corrinoid protein] + HS-
   catalysed by: MtsA

Identifier: PWY-5259
